PRKAG1 (protein kinase, AMP-activated, gamma 1 non-catalytic subunit)
Signalling relations curated in SPIKE. Organism: Homo sapiens.

- Member of: AMPK (complex)
- Upstream: AMP activates (+) the regulation of CDK4 by HSP90-CDC37 by physical interaction, acting on PRKAG1. AMP binds to the gamma subunit of AMPK, and makes it a better substrate for LKB1 [Hardie 1999, PMID 10207618]
- Interacts with: PRKAA1 (Y2H) [PMID 17145710]; PRKAB1 (IP) [PMID 18480843]; PRKAG2 (IP) [PMID 16189514]